MNXR202536: reaction in the MetaNetX namespace

Reaction: pentan-3-one + NADH + H(+) + NH4(+) = 3-aminopentane + NAD(+) + H2O
Mass and charge balanced.
Compounds:
- pentan-3-one (MNXM101881; chebi:87755), C5H10O, charge 0, SMILES CCC(=O)CC
- NADH (MNXM10; chebi:57945), C21H27N7O14P2, charge -2, SMILES NC(=O)C1=CN([C@@H]2O[C@H](COP(=O)([O-])OP(=O)([O-])OC[C@H]3O[C@@H](N4C=NC5=C4N=CN=C5N)[C@H](O)[C@@H]3O)[C@@H](O)[C@H]2O)C=CC1
- H(+) (MNXM1; mnx:PROTON), H, charge 1, SMILES [H+]
- NH4(+) (MNXM729302; chebi:28938), H4N, charge 1, SMILES [H][N+]([H])([H])[H]
- 3-aminopentane (MNXM159524; chebi:195457), C5H14N, charge 1, SMILES CCC([NH3+])CC
- NAD(+) (MNXM8; chebi:57540), C21H26N7O14P2, charge -1, SMILES NC(=O)C1=CC=C[N+]([C@@H]2O[C@H](COP(=O)([O-])OP(=O)([O-])OC[C@H]3O[C@@H](N4C=NC5=C4N=CN=C5N)[C@H](O)[C@@H]3O)[C@@H](O)[C@H]2O)=C1
- H2O (WATER; mnx:WATER), H2O, charge 0, SMILES [H]O[H]

The same reaction in each source database:
- Rhea 76859: 3-aminopentane + NAD(+) + H2O = pentan-3-one + NH4(+) + NADH + H(+)
